Reaction: Phosphatidylglycerol (1-(9Z,12Z)-octadecadienoyl,2-hexadecanoyl, 18:2(9Z,12Z)/16:0) + an oxidized ferredoxin [iron-sulfur] cluster + O2 + 4 NADPH = Phosphatidylglycerol (1-(9Z,12Z,15Z)-octadecatrienoyl,2-hexadecanoyl, 18:3(9Z,12Z,15Z)/16:0) + a reduced ferredoxin [iron-sulfur] cluster + 4 NADP(+) + 2 H2O
Not balanced or not checked.
Compounds:
- Phosphatidylglycerol (1-(9Z,12Z)-octadecadienoyl,2-hexadecanoyl, 18:2(9Z,12Z)/16:0) (MNXM146448; biggM:pg1829Z12Z160)
- an oxidized ferredoxin [iron-sulfur] cluster (MNXM178; metacycM:Oxidized-ferredoxins), Fe2S2*8, charge 2, SMILES [*][*][Fe+3]1([*][*])[S-2][Fe+3]([*][*])([*][*])[S-2]1
- O2 (MNXM735438; chebi:15379), O2, charge 0, SMILES O=O
- NADPH (MNXM738702; chebi:57783), C21H26N7O17P3, charge -4, SMILES NC(=O)C1=CN([C@@H]2O[C@H](COP(=O)([O-])OP(=O)([O-])OC[C@H]3O[C@@H](N4C=NC5=C4N=CN=C5N)[C@H](OP(=O)([O-])[O-])[C@@H]3O)[C@@H](O)[C@H]2O)C=CC1
- Phosphatidylglycerol (1-(9Z,12Z,15Z)-octadecatrienoyl,2-hexadecanoyl, 18:3(9Z,12Z,15Z)/16:0) (MNXM146609; biggM:pg1839Z12Z15Z160)
- a reduced ferredoxin [iron-sulfur] cluster (MNXM169; metacycM:Reduced-ferredoxins), Fe2S2*8, charge 1, SMILES [*][*][Fe+2]1([*][*])[S-2][Fe+3]([*][*])([*][*])[S-2]1
- NADP(+) (MNXM5; chebi:58349), C21H25N7O17P3, charge -3, SMILES NC(=O)C1=CC=C[N+]([C@@H]2O[C@H](COP(=O)([O-])OP(=O)([O-])OC[C@H]3O[C@@H](N4C=NC5=C4N=CN=C5N)[C@H](OP(=O)([O-])[O-])[C@@H]3O)[C@@H](O)[C@H]2O)=C1
- H2O (WATER; mnx:WATER), H2O, charge 0, SMILES [H]O[H]

The same reaction in each source database:
- BiGG: Reduced ferredoxin + 2 H2O H2O + 4 Nicotinamide adenine dinucleotide phosphate + Phosphatidylglycerol (1-(9Z,12Z,15Z)-octadecatrienoyl,2-hexadecanoyl, 18:3(9Z,12Z,15Z)/16:0) = Oxidized ferredoxin + 4 Nicotinamide adenine dinucleotide phosphate - reduced + O2 O2 + Phosphatidylglycerol (1-(9Z,12Z)-octadecadienoyl,2-hexadecanoyl, 18:2(9Z,12Z)/16:0)
- ModelSEED: 4 NADPH + O2 + Oxidizedferredoxin + Phosphatidylglycerol (1-(9Z,12Z)-octadecadienoyl,2-hexadecanoyl, 18:2(9Z,12Z)/16:0) = 2 H2O + 4 NADP + Reducedferredoxin + Phosphatidylglycerol (1-(9Z,12Z,15Z)-octadecatrienoyl,2-hexadecanoyl, 18:3(9Z,12Z,15Z)/16:0)

Names: Omega-3 desaturase (18:3(9Z,12Z,15Z)/16:0) (PG); omega-3 desaturase (18:3(9Z,12Z,15Z)/16:0) (PG); R_PGW3DS1839Z12Z15Z160

Source identifiers: BiGG PGW3DS1839Z12Z15Z160, ModelSEED rxn35181
MetaNetX MNXR102608
